mmu-miR-688
Mus musculus, miRTarBase

Content: experimentally tested microRNA to target interactions; genes are those of the organism named

Weak evidence from HITS-CLIP, PMID 21258322 (1):
Gla
